PRR activated signaling and antiviral responses during virus infection
Learning from the Messengers: Innate Sensing of Viruses and Cytokine Regulation of Immunity—Clues for Treatments and Vaccines. Jesper Melchjorsen. Viruses. 2013 Feb;5(2):470-527. PMC3640511, F3

PRR activated signaling and antiviral responses during virus infection. An overview of signaling pathways triggering IFN and cytokine production and mediates an endogenous antiviral states after sensing of invading virus. TLR2, TLR4, TLR7/8, and TLR9 all signals via the adaptor molecule Myd88 and via TRAF6 and/or TRAF3 and IRAKs. TLR2 primarily mediates activation of NF-κB, whereas TLR3 and TLR4 also mediate activation of IRF3 via the adaptor molecule TRIF. TLR3 and TLR4 stimulation induce IFNβ production. TLR7/8 and TLR9 primarily activate IRF7 leading to immediate IFN-α expression, but also NF-κB activation leading to stimulation of proinflammatory cytokines. RNA sensors and DNA sensors lead to activation if both IRF3 and NF-κB thus regulating both IFN and cytokine production. DNA sensors IFI16, DAI, and DDX41 signals via STING located at the ER whereas the RNA sensors RIG-I and MDA5 signal via MAVS. Finally, the DNA sensors AIM2 and IIF16 and the RNA sensor NLRP3 participate in inflammasome formation and cleavage of pro-IL-1β to IL-1β. Secreted IFN binds to its receptor and activates JAK/STAT signaling pathways leading to enhanced IFN expression and induction of antiviral mediators, including OASs, PKR, IFIT1, APOBEC3, and viperin, as well as production of IRF7 inducing IFN-α responses and thus increase overall IFN secretion. The MAPK signaling pathway activated by several PRRs, including TLRs and RLRs, has been omitted in the figure. ER = endoplasmic reticulum.

Text mining of the figure suggests these Homo sapiens genes: TLR2, TLR4, TLR3, TLR8, TLR7, TLR9, MAVS, NLRP3, AIM2, IFI16, IL1B, IFIT1, DDX41, LRRFIP1, IRF7, CTNNB1, CXCL10, IRF1, IRF2, IRF8
